N-(5-azido-6-chloropyridin-3-ylmethyl)-N'-methyl-N''-nitroguanidine
Rattus norvegicus, Comparative Toxicogenomics Database, MeSH C419158

Interactions in context:
- N-(5-azido-6-chloropyridin-3-ylmethyl)-N'-methyl-N''-nitroguanidine inhibits the reaction [Nicotine analog binds to [CHRNA4 protein co-treated with CHRNB2 protein]] (PMID 11150171)
